Vmn1r196 (MGI:MGI:4438447)
GO-CAM causal activity model. Organism: Mus musculus.

Annotated activities:
- Vmn1r196 acts causally upstream of or within response to pheromone [sequence similarity: PMID 11802169]
- Vmn1r196 has pheromone binding [sequence similarity: PMID 11802169]
- Vmn1r196 has pheromone receptor activity [sequence similarity: PMID 11802169]
Other statements:
- Vmn1r196 (located in plasma membrane) [sequence similarity: PMID 11802169]